oxidized coenzyme F420-4 (cpd34521) in ModelSEED biochemistry

formula C39H44N7O24P, charge -6, mass 1024.775; SMILES C[C@H](OP(=O)([O-])OC[C@@H](O)[C@@H](O)[C@@H](O)Cn1c2nc(=O)[nH]c(=O)c-2cc2ccc(O)cc21)C(=O)N[C@@H](CCC(=O)N[C@@H](CCC(=O)N[C@@H](CCC(=O)N[C@@H](CCC(=O)[O-])C(=O)[O-])C(=O)[O-])C(=O)[O-])C(=O)[O-]; InChIKey HYGZFZXLFYAPGM-DKJXVAHLSA-H

Synonyms: oxidized factor 420-4; oxidized factor F420-4

MetaCyc CPD-19654

Formed in:
- L-Glutamate + GTP + Coenzyme F420-3 <=> Phosphate + GDP + H+ + oxidized coenzyme F420-4 (rxn59003)
Consumed in:
- L-Glutamate + GTP + oxidized coenzyme F420-4 <=> Phosphate + GDP + H+ + oxidized coenzyme F420-5 (rxn59943)